One subsystem of iECBD_1354, a genome-scale metabolic model of Escherichia coli 'BL21-Gold(DE3)pLysS AG': 1 reaction and 1 gene.

1. Deoxyadenylate kinase, EC 2.7.4.11, 2.7.4.13, 2.7.4.3
   ATP + DAMP <-> ADP + DADP  (cytosol)
   Genes: ECBD_3182

Subsystem: purine metabolism